References for The Carnitine O-Acyl Transferase (CarAT) Family (TC 4.C.2)

Adeva-Andany, M.M., I. Calvo-Castro, C. Fernández-Fernández, C. Donapetry-García, and A.M. Pedre-Piñeiro. (2017). Significance of l-carnitine for human health. IUBMB Life. [Epub: Ahead of Print]
Westin, M.A., M.C. Hunt, and S.E. Alexson. (2008). Short- and medium-chain carnitine acyltransferases and acyl-CoA thioesterases in mouse provide complementary systems for transport of β- oxidation products out of peroxisomes. Cell. Mol. Life Sci. 65: 982-990.